Causal activity model. Organism: Danio rerio.

1. activity of psen2 [mutant phenotype: PMID 36766721]
   is causally upstream of or within startle response [mutant phenotype: PMID 36766721]

2. activity of psen2 [mutant phenotype: PMID 36766721]
   is causally upstream of or within axonal transport of mitochondrion [mutant phenotype: PMID 36766721]

3. activity of psen2 [mutant phenotype: PMID 36766721]
   is causally upstream of or within regulation of autophagy [mutant phenotype: PMID 36766721]

Gene products: psen2

Model: Axonal transport of mitochondrion enabled by psen2 Drer